Compound: Azatyrosine
KEGG compound C21325
Also called: 2-Aza-L-tyrosine

## Properties
* Formula: C8H10N2O3
* Exact mass: 182.0691
* Mol weight: 182.18

## Reactions
* Azatyrosine <=> (R)-2-Aza-beta-tyrosine (R11391, EC 5.4.3.-)

## Pathways
* Biosynthesis of enediyne antibiotics (map01059)
* Metabolic pathways (map01100)
* Biosynthesis of secondary metabolites (map01110)

## Modules
* Kedarcidin 2-aza-3-chloro-beta-tyrosine moiety biosynthesis, azatyrosine => 2-aza-3-chloro-beta-tyrosyl-PCP (M00832)

## Cross-references
* CAS: 58525-82-9
* PubChem: 319902572
